Relations of Homo sapiens MIR4485 in Comparative Toxicogenomics Database, through Pathway Commons

MIR4485 is affected by beryllium sulfate [PMID 33197057]; chenodeoxycholic acid [PMID 27174168]; paracetamol [PMID 29067470]; sodium arsenite [PMID 28972549, 29207610]; sporidesmin A [PMID 28193462].